OAZ3 (Homo sapiens): relations recorded in Comparative Toxicogenomics Database

OAZ3 is affected by Arsenic [PMID 25304211]; N(alpha)-methyl-L-tryptophan [PMID 31054353]; acrylamide [PMID 32763439]; afimoxifene [PMID 16849584]; aflatoxin B1 [PMID 27153756]; aristolochic acid A [PMID 33212167]; benzo[a]pyrene [PMID 27901495]; cisplatin [PMID 27392435]; methotrexate [PMID 24449571]; mono(2-ethylhexyl) phthalate [PMID 36695872]; nickel atom [PMID 24768652, 25583101]; niclosamide [PMID 36318118].